Reaction: H2O + alpha1-acid Glycoprotein <-> N-Acetylneuraminate + alpha1-acid Glycoprotein (SABIO-RK)

Homo sapiens: exo-alpha-sialidase (EC 3.2.1.18), NEU2 (Q9Y3R4). Source: Properties of recombinant human cytosolic sialidase HsNEU2. The enzyme hydrolyzes monomerically dispersed GM1 ganglioside molecules (PMID 14613940).
  - H2O + alpha1-acid Glycoprotein => N-Acetylneuraminate + alpha1-acid Glycoprotein
Streptococcus sanguis: exo-alpha-sialidase (EC 3.2.1.18). Source: Neuraminidase production by a Streptococcus sanguis strain associated with subacute bacterial endocarditis (PMID 6874067).
  - alpha1-acid Glycoprotein + H2O => alpha1-acid Glycoprotein + N-Acetylneuraminate; rate law Michaelis-Menten; pH 6.5, 37 °C; concentration(alpha1-acid Glycoprotein) 0.25 to 5 mg/ml, Km(alpha1-acid Glycoprotein) 0.0025 M